Organism: Homo sapiens

Regulation collected from pathway and interaction resources:
ATM (Serine-protein kinase ATM) acts on [this gene product] [SPIKE; PMID 17525332]

Intercellular roles and location: intracellular, transmembrane

Target: DNHD1
Identifier: Q96M86
Protein name: Dynein heavy chain domain-containing protein 1